A mathematical model

Compartments: Gut Bacteria- (eg) Lactiplantibacillus plantarum (size 1); default (size 1)

Species
- CLA-DC [Gut Bacteria- (eg) Lactiplantibacillus plantarum]: symbol species_0; initial 0
- 17-HODE [default]: symbol species_1; initial 0
- CYP1A2 [default]: symbol species_2; initial 0; UniProt P05177 CYP1A2
- PGTS1 [default]: symbol species_3; initial 0; UniProt P23219 PTGS1
- CLA-HY [Gut Bacteria- (eg) Lactiplantibacillus plantarum]: symbol species_4; initial 0; UniProt G9MAP1 cla-hy
- 9,10-epoxy-13-hydroxy-11-octadecenoic acid [default]: symbol species_5; initial 0
- 11OH-12,13-EpOME [default]: symbol species_6; initial 0
- 12,13-DiHOME [default]: symbol species_7; initial 0
- CYP2C9 [default]: symbol species_8; initial 0; UniProt P11712 CYP2C9
- ALOX15 [default]: symbol species_9; initial 0; UniProt P16050 ALOX15
- 11(R)-HODE [default]: symbol species_10; initial 0
- 9OH-12,13-EpOME [default]: symbol species_11; initial 0
- 9-oxo-12(13)EpOME [default]: symbol species_12; initial 0
- 9-HODE
(both forms) [default]: symbol species_13; initial 0. Mixture of R and S LMFA02000036/LMFA02000188
- Unidentified
dehydrogenase(s) [default]: symbol species_14; initial 0
- 13(S)-HODE [default]: symbol species_15; initial 0
- CYP4A11 [default]: symbol species_16; initial 0; UniProt Q02928 CYP4A11
- ALOXE3 [default]: symbol species_17; initial 0; UniProt Q9BYJ1 ALOXE3
- CYP2C9 [default]: symbol species_18; initial 0; UniProt P11712 CYP2C9
- 12(Z)-10-HOME [Gut Bacteria- (eg) Lactiplantibacillus plantarum]: symbol species_19; initial 0
- 16-HODE [default]: symbol species_20; initial 0
- 10-KODA [Gut Bacteria- (eg) Lactiplantibacillus plantarum]: symbol species_21; initial 0
- GPX4 [default]: symbol species_22; initial 0; UniProt P36969 GPX4
- 9(10)-EpOME [default]: symbol species_23; initial 0
- 18-HODE [default]: symbol species_24; initial 0
- CYP2C19 [default]: symbol species_25; initial 0; UniProt P33261 CYP2C19
- 11-OH-9(10)-EpOME [default]: symbol species_26; initial 0
- 12(13)-EpOME [default]: symbol species_27; initial 0
- 11(E)-10-HOME [Gut Bacteria- (eg) Lactiplantibacillus plantarum]: symbol species_28; initial 0
- CYP3A4 [default]: symbol species_29; initial 0; UniProt P08684 CYP3A4
- 12(Z)-10-KOME [Gut Bacteria- (eg) Lactiplantibacillus plantarum]: symbol species_30; initial 0
- 10(E),12(Z)-ODE [Gut Bacteria- (eg) Lactiplantibacillus plantarum]: symbol species_31; initial 0
- 13-OH-9(10)-EpOME [default]: symbol species_32; initial 0
- 13(R)-HODE [default]: symbol species_33; initial 0
- 9-KODE [default]: symbol species_34; initial 0
- CLA-ER [Gut Bacteria- (eg) Lactiplantibacillus plantarum]: symbol species_35; initial 0
- 11(S)-HODE [default]: symbol species_36; initial 0
- ALOX12B [default]: symbol species_37; initial 0; UniProt O75342 ALOX12B
- 9(R)-HpODE [default]: symbol species_38; initial 0
- 11(E)-10-KOME [Gut Bacteria- (eg) Lactiplantibacillus plantarum]: symbol species_39; initial 0
- 9(Z)-11(E)-ODE
Rumenic Acid [Gut Bacteria- (eg) Lactiplantibacillus plantarum]: symbol species_40; initial 0
- 13-HODE
(both forms) [default]: symbol species_41; initial 0
- 9(E),11(E)-ODE
Mangold's acid [Gut Bacteria- (eg) Lactiplantibacillus plantarum]: symbol species_42; initial 0
- 9,10-DiHOME [default]: symbol species_43; initial 0
- Linoleic Acid [default]: symbol species_44; initial 0
- PGTS2 [default]: symbol species_45; initial 0; UniProt PTGS2
- bd7e7 [default]: symbol species_46; initial 0
- 9,12,13-TRiHomes
8 isomers [default]: symbol species_47; initial 0
- d833a [default]: symbol species_48; initial 0
- 10-HODA [Gut Bacteria- (eg) Lactiplantibacillus plantarum]: symbol species_49; initial 0
- 10(E)-OME [Gut Bacteria- (eg) Lactiplantibacillus plantarum]: symbol species_50; initial 0
- 13-oxo-9(10)EpOME [default]: symbol species_51; initial 0
- CLA-DH [Gut Bacteria- (eg) Lactiplantibacillus plantarum]: symbol species_52; initial 0
- 11-oxo-12(13)-EpOME [default]: symbol species_53; initial 0
- 9(R)-HODE [default]: symbol species_54; initial 0
- 11-Oxo-9(10)-EpOME [default]: symbol species_55; initial 0
- CYP2C8 [default]: symbol species_56; initial 0; UniProt P10632 CYP2C8
- 13-KODE [default]: symbol species_57; initial 0
- 13(S)-HpODE [default]: symbol species_58; initial 0
- 9(S)-HODE [default]: symbol species_59; initial 0
- 9,10,13-TriHOME
8 isomers [default]: symbol species_60; initial 0
- 9(Z)-OME
Oleic Acid [Gut Bacteria- (eg) Lactiplantibacillus plantarum]: symbol species_61; initial 0
- EPHX3 [default]: symbol species_62; initial 0; UniProt Q9H6B9 EPHX3

Reactions
1. id29da3d96 (biochemical reaction): 9(R)-HpODE [default] => 13-OH-9(10)-EpOME [default]
   catalyst: ALOXE3 [default]
   EC:5.4.4.7
2. idd8850925 (biochemical reaction): Linoleic Acid [default] => 9(10)-EpOME [default]
   catalyst: CYP2C9 [default] (species_8)
   PMID 9866708
   EC:1.14.14.80
3. id806f3bf1 (biochemical reaction): 9(10)-EpOME [default] => 9,10-DiHOME [default]
   catalyst: EPHX3 [default]
   rhea 44033, PMID 22798687
   EC:3.3.2.10
4. id300e894c (biochemical reaction): 9OH-12,13-EpOME [default] => 9-oxo-12(13)EpOME [default]
   catalyst: Unidentified
dehydrogenase(s) [default]
5. idb4faa0f0 (biochemical reaction): Linoleic Acid [default] => 16-HODE [default]
   catalyst: CYP2C9 [default] (species_8)
   PMID 9866708
   EC:1.14.14.80
6. id28bd38be (biochemical reaction): 9,10-epoxy-13-hydroxy-11-octadecenoic acid [default] => 9,10,13-TriHOME
8 isomers [default]
7. idd5ec723d (biochemical reaction): 11(E)-10-HOME [Gut Bacteria- (eg) Lactiplantibacillus plantarum] => 9(E),11(E)-ODE
Mangold's acid [Gut Bacteria- (eg) Lactiplantibacillus plantarum]
   catalyst: CLA-HY [Gut Bacteria- (eg) Lactiplantibacillus plantarum]
   PMID 24127592
8. id4b58797a (biochemical reaction): 11(E)-10-KOME [Gut Bacteria- (eg) Lactiplantibacillus plantarum] => 11(E)-10-HOME [Gut Bacteria- (eg) Lactiplantibacillus plantarum]
   catalyst: CLA-HY [Gut Bacteria- (eg) Lactiplantibacillus plantarum]
   PMID 24127592
9. id254274cb (biochemical reaction): 13(S)-HODE [default] => 13-KODE [default]
   catalyst: Unidentified
dehydrogenase(s) [default]
   rhea 48717
10. id382c01a3 (biochemical reaction): Linoleic Acid [default] => 11(R)-HODE [default]
   catalyst: bd7e7 [default]
   rhea 52285, PMID 9435160
   EC:1.14.14.1
11. id53f61d4 (biochemical reaction): Linoleic Acid [default] => 12(Z)-10-HOME [Gut Bacteria- (eg) Lactiplantibacillus plantarum]
   catalyst: CLA-HY [Gut Bacteria- (eg) Lactiplantibacillus plantarum]
   PMID 24127592
12. ida9a4b59f (biochemical reaction): 12(Z)-10-HOME [Gut Bacteria- (eg) Lactiplantibacillus plantarum] => 10(E),12(Z)-ODE [Gut Bacteria- (eg) Lactiplantibacillus plantarum]
   PMID 24127592
13. id2ad005e8 (biochemical reaction): 13(S)-HpODE [default] => 9OH-12,13-EpOME [default]
   catalyst: ALOXE3 [default]
   EC:5.4.4.7
14. idd73fcc40 (biochemical reaction): 9(R)-HODE [default] => 9-KODE [default]
   catalyst: Unidentified
dehydrogenase(s) [default]
15. id49c4fa5f (biochemical reaction): 10-KODA [Gut Bacteria- (eg) Lactiplantibacillus plantarum] => 10-HODA [Gut Bacteria- (eg) Lactiplantibacillus plantarum]
   catalyst: CLA-DH [Gut Bacteria- (eg) Lactiplantibacillus plantarum]
   PMID 24127592
16. id4c1f449f (biochemical reaction): 9OH-12,13-EpOME [default] => 9,12,13-TRiHomes
8 isomers [default]
17. id52873247 (biochemical reaction): Linoleic Acid [default] => 11(S)-HODE [default]
   catalyst: bd7e7 [default]
   rhea 18994, PMID 9435160
   EC:1.13.11.45
18. id25f193a5 (biochemical reaction): Linoleic Acid [default] => 9(R)-HODE [default]
   catalyst: d833a [default]
   rhea 75447, PMID 9448728
   EC:1.14.99.1
19. id448b2aae (biochemical reaction): 11(E)-10-HOME [Gut Bacteria- (eg) Lactiplantibacillus plantarum] => 9(Z)-11(E)-ODE
Rumenic Acid [Gut Bacteria- (eg) Lactiplantibacillus plantarum]
   PMID 24127592
20. id479e5063 (biochemical reaction): 9(R)-HpODE [default] => 9,10-epoxy-13-hydroxy-11-octadecenoic acid [default]
   catalyst: ALOXE3 [default]
   PMID 21558561
   EC:5.4.4.7
21. id12604659 (biochemical reaction): 10-HODA [Gut Bacteria- (eg) Lactiplantibacillus plantarum] => 10(E)-OME [Gut Bacteria- (eg) Lactiplantibacillus plantarum]
   PMID 24127592
22. id6fbd2a31 (biochemical reaction): Linoleic Acid [default] => 13(S)-HpODE [default]
   catalyst: ALOX15 [default]
   rhea 22781
   EC:1.13.1.12
23. id459d3ce1 (biochemical reaction): Linoleic Acid [default] => 13(S)-HODE [default]
   catalyst: d833a [default]
   rhea 75451, PMID 9448728
   EC:1.14.99.1
24. id5317110a (biochemical reaction): 11-OH-9(10)-EpOME [default] => 11-Oxo-9(10)-EpOME [default]
   catalyst: Unidentified
dehydrogenase(s) [default]
25. id5f4bf141 (biochemical reaction): 13(S)-HpODE [default] => 13(S)-HODE [default]
   catalyst: GPX4 [default]
   rhea 48889
   EC:1.11.1.12
26. id553141fc (biochemical reaction): 12(Z)-10-HOME [Gut Bacteria- (eg) Lactiplantibacillus plantarum] => 12(Z)-10-KOME [Gut Bacteria- (eg) Lactiplantibacillus plantarum]
   catalyst: CLA-DH [Gut Bacteria- (eg) Lactiplantibacillus plantarum]
   PMID 24127592
27. id61f73486 (biochemical reaction): 12(Z)-10-KOME [Gut Bacteria- (eg) Lactiplantibacillus plantarum] => 11(E)-10-KOME [Gut Bacteria- (eg) Lactiplantibacillus plantarum]
   catalyst: CLA-DC [Gut Bacteria- (eg) Lactiplantibacillus plantarum]
   PMID 24127592
28. idb0d6781 (biochemical reaction): Linoleic Acid [default] => 13-HODE
(both forms) [default]
   catalyst: d833a [default]
   rhea 50861, PMID 9448728
   EC:1.14.99.1
29. idd234f83 (biochemical reaction): 10-HODA [Gut Bacteria- (eg) Lactiplantibacillus plantarum] => 9(Z)-OME
Oleic Acid [Gut Bacteria- (eg) Lactiplantibacillus plantarum]
   catalyst: CLA-HY [Gut Bacteria- (eg) Lactiplantibacillus plantarum]
   PMID 24127592
30. idcb45873d (biochemical reaction): Linoleic Acid [default] => 13(R)-HODE [default]
   catalyst: d833a [default]
   rhea 75455, PMID 9448728
   EC:1.14.99.1
31. id3a822eda (biochemical reaction): Linoleic Acid [default] => 12(13)-EpOME [default]
   catalyst: CYP2C9 [default] (species_8)
   PMID 9866708
   EC:1.14.14.80
32. id18ee219f (biochemical reaction): Linoleic Acid [default] => 9-HODE
(both forms) [default]
   catalyst: d833a [default]
   rhea 50865, PMID 9448728
   EC:1.14.99.1
33. id353f8d40 (biochemical reaction): Linoleic Acid [default] => 18-HODE [default]
   catalyst: CYP4A11 [default]
   rhea 60581, PMID 10553002
   EC:1.14.14.80
34. id69e4d87b (biochemical reaction): Linoleic Acid [default] => 17-HODE [default]
   catalyst: CYP2C9 [default] (species_8)
   rhea 60933
   EC:1.14.14.80
35. id79fc252f (biochemical reaction): 12(13)-EpOME [default] => 12,13-DiHOME [default]
   catalyst: EPHX3 [default]
   rhea 44037
36. id4bf2193c (biochemical reaction): 11(E)-10-KOME [Gut Bacteria- (eg) Lactiplantibacillus plantarum] => 10-KODA [Gut Bacteria- (eg) Lactiplantibacillus plantarum]
   catalyst: CLA-ER [Gut Bacteria- (eg) Lactiplantibacillus plantarum]
   PMID 24127592
37. id2056a489 (biochemical reaction): 13(S)-HpODE [default] => 11OH-12,13-EpOME [default]
   catalyst: ALOXE3 [default]
   rhea 50213
   EC:5.4.4.7
38. idfc55e0ca (biochemical reaction): 11OH-12,13-EpOME [default] => 11-oxo-12(13)-EpOME [default]
   catalyst: Unidentified
dehydrogenase(s) [default]
39. idd58b7b9e (biochemical reaction): 9(R)-HpODE [default] => 9(R)-HODE [default]
   catalyst: GPX4 [default]
40. id9eb66b52 (biochemical reaction): Linoleic Acid [default] => 9(S)-HODE [default]
   catalyst: d833a [default]
   rhea 75459, PMID 9448728
   EC:1.14.99.1
41. id2f7fc328 (biochemical reaction): 9(R)-HpODE [default] => 11-OH-9(10)-EpOME [default]
   catalyst: ALOXE3 [default]
   EC:5.4.4.7
42. id64b1738b (biochemical reaction): 13-OH-9(10)-EpOME [default] => 13-oxo-9(10)EpOME [default]
   catalyst: Unidentified
dehydrogenase(s) [default]

This is WP5324 (SBML model, repository egonw/lipidmaps-wp-curation).

Publication: PMID 36454542

The main enzymatic processes involved in the formation of 18-carbon fatty acids from linoleic acid.
[CATALYSIS:id15641] Interaction is not connected [CONVERSION:idf35ebf08] Interaction is not connected [CATALYSIS:idce793389] Interaction edge is invalid (one end is not connected).